Regulog: HmcR - Desulfovibrionales
Species: Desulfovibrionales
Database: RegPrecise 3
Biological process: Energy metabolism
Regulator family: Rrf2
Regulator type: Transcription factor
Genomes: Desulfovibrio desulfuricans G20 (7 genes); Desulfovibrio vulgaris Hildenborough (8 genes); Desulfovibrio vulgaris str. Miyazaki F (8 genes); Desulfohalobium retbaense DSM 5692 (11 genes); Desulfomicrobium baculatum DSM 4028 (10 genes); Desulfovibrio salexigens DSM 2638 (11 genes)
Most common sites: TCGCATACCTCAGCGGTAGGAAA, AATCATACCATGCAGGTAGGGTA, TAGCATACCCCCGCAGTAGGATT, TTCCATACTATACAGGTAGGGTA, TCGCATACCCCTCCGGTAGGAAT, TTCCATACCCTAGAAGTAGGGTA

Regulated gene orthologs, most conserved first:
- hmcA (High-molecular-weight cytochrome c precursor): 6 of 6 genomes (Dde_0653, DVU0536, DvMF_2598, Dret_0877, Dbac_0568, Desal_1378)
- hmcB (4Fe-4S ferredoxin iron-sulfur binding domain protein): 6 of 6 genomes (Dde_0652, DVU0535, DvMF_2597, Dret_0876, Dbac_0569, Desal_1377)
- hmcC (Ni/Fe-hydrogenase 2 B-type cytochrome subunit): 6 of 6 genomes (Dde_0651, DVU0534, DvMF_2596, Dret_0875, Dbac_0570, Desal_1376)
- hmcD (hmc operon protein 4): 6 of 6 genomes (Dde_0650, DVU0533, DvMF_2595, Dret_0874, Dbac_0571, Desal_1375)
- hmcE (hmc operon protein 5): 6 of 6 genomes (Dde_0649, DVU0532, DvMF_2594, Dret_0873, Dbac_0572, Desal_1374)
- hmcF (protein of unknown function DUF224 cysteine-rich region domain protein): 6 of 6 genomes (Dde_0648, DVU0531, DvMF_2593, Dret_0872, Dbac_0573, Desal_1373)
- hmcR (Transcriptional regulator, BadM/Rrf2 family): 6 of 6 genomes (Dde_0647, DVU0529, DvMF_2591, Dret_0867, Dbac_0577, Desal_1368)
- rrf1 (response regulator, rrf1 protein): 1 of 6 genomes (DVU0530)
